Equation: [N-(6-aminohexanoyl)](n) + H2O = [N-(6-aminohexanoyl)](n-1) + 6-aminohexanoate
Left side:
- [N-(6-aminohexanoyl)](n): POLYMER:9820; formula C6H13NO2(C6H11NO)n, charge (0)(0)n; polymer of CHEBI:78629
- H2O [water]: CHEBI:15377; formula H2O, charge 0; SMILES O
Right side:
- [N-(6-aminohexanoyl)](n-1): POLYMER:14302; formula C6H13NO2(C6H11NO)n-1, charge (0)(0)n-1; polymer of CHEBI:78629
- 6-aminohexanoate [6-aminohexanoic acid zwitterion]: CHEBI:57826; formula C6H13NO2, charge 0; SMILES [NH3+]CCCCCC(=O)[O-]
Status: approved, chemically balanced.

Enzymes curated in Swiss-Prot (2 proteins, 1 organisms):
- Paenarthrobacter ureafaciens: nylB (P07061; curator inference; PMID:6389532); nylB' (P07062; curator inference; PMID:6389532)

Literature: PMID:7262074

Enzyme classification: EC 3.5.1.46, 6-aminohexanoate-oligomer exohydrolase
Cross-references: KEGG R10975
Rhea entry RHEA:18225.
